EC 1.14.14.14: aromatase (BRENDA) (part 2 of 2)

Protein in Heteropneustes fossilis: A0A068CIW9, A0A068CLX6 (A0A068CIW9: isoform Cyp19a1b, brain type aromatase; A0A068CLX6: isoform Cyp19a1a, ovarioan type aromatase) [Chaube 2015]; studied in [Aggarwal 2014]
Substrates and products in Heteropneustes fossilis: androst-4-ene-3,17-dione + 3 O2 + 3 reduced flavoproteins -> estrone + formate + 4 H2O + 3 oxidized flavoproteins [Aggarwal 2014]; testosterone + 3 O2 + 3 reduced flavoproteins -> 17beta-estradiol + formate + 4 H2O + 3 oxidized flavoproteins [Aggarwal 2014]
Expression in Heteropneustes fossilis: gene is expressed highly in the resting phase and gives the highest transcript abundance in the preparatory phase. Human chorionic gonadotropin administration stimulates the expression [Chaube 2015]; hypothalamic aromatase levels increase two times during annual gonadal cycle, once in a fully gravid fish and then in a reproductively quiescent fish [Aggarwal 2014]
Source tissue in Heteropneustes fossilis: brain (high transcript abundance in the female brain, followed by gonads, liver, gill, kidney and muscle) [Chaube 2015]; brain (high transcript abundance in the ovary and female brain, followed by the testis and male brain, and female liver and muscle) [Chaube 2015]; gonad (high transcript abundance in the female brain, followed by gonads, liver, gill, kidney and muscle) [Chaube 2015]; liver (high transcript abundance in the female brain, followed by gonads, liver, gill, kidney and muscle) [Chaube 2015]; liver (high transcript abundance in the ovary and female brain, followed by the testis and male brain, and female liver and muscle) [Chaube 2015]; Cyp19a1b expression is higher in females than males [Chaube 2015]; muscle (high transcript abundance in the female brain, followed by gonads, liver, gill, kidney and muscle) [Chaube 2015]; muscle (high transcript abundance in the ovary and female brain, followed by the testis and male brain, and female liver and muscle) [Chaube 2015]; ovary (highest signal intensity) [Chaube 2015]; testis (high transcript abundance in the ovary and female brain, followed by the testis and male brain, and female liver and muscle) [Chaube 2015]; hypothalamus (in the female, activity is detecable throughout the year) [Aggarwal 2014]; ovary (activity is found only during vitellogenesis. At the completion of vitellogenesis, ovarian aromatase activity declines sharply resulting in elevation of plasma testosterone levels) [Aggarwal 2014]
Names used in Heteropneustes fossilis: Cyp19a1a [Chaube 2015]; Cyp19a1b [Chaube 2015]; cytochrome P450 aromatase [Chaube 2015]

Protein in Aptenodytes forsteri: A0A087RFY9 [Zarate-Perez 2018]
Substrates and products in Aptenodytes forsteri: 19-hydroxyandrost-4-ene-3,17-dione + O2 + a reduced flavoprotein -> 19-oxo-androst-4-ene-3,17-dione + 2 H2O + an oxidized flavoprotein [Zarate-Perez 2018]; androst-4-ene-3,17-dione + 3 O2 + 3 reduced flavoproteins -> estrone + formate + 4 H2O + 3 oxidized flavoproteins [Zarate-Perez 2018]; androstenedione is the preferred substrate, the affinity of the intermediates progressively decrease with increased oxidation [Zarate-Perez 2018]; testosterone + 3 O2 + 3 reduced flavoproteins -> 17beta-estradiol + formate + 4 H2O + 3 oxidized flavoproteins [Zarate-Perez 2018]
Inhibitors (-) in Aptenodytes forsteri: anastrozole (two-step binding mechanism, Kd value 0.0002 mM) [Zarate-Perez 2018]
KM in Aptenodytes forsteri: 0.0002 mM for androst-4-ene-3,17-dione (pH 7.4, temperature not specified in the publication) [Zarate-Perez 2018]
kcat in Aptenodytes forsteri: 0.02 s-1 for androst-4-ene-3,17-dione (pH 7.4, temperature not specified in the publication) [Zarate-Perez 2018]
Cloning in Aptenodytes forsteri: expression in Escherichia coli [Zarate-Perez 2018]

Protein in Mus musculus: Cyp19a1 (P28649) [Ohlsson 2017, Zuloaga 2014, Sun 2017]
Function in Mus musculus: metabolism (in a male mouse model overexpressing the aromatase enzyme, adipose tissue estradiol levels are increased while circulating sex steroid levels are unaffected. The overexpressing male mice are more insulin sensitive compared with wild-type mice and exhibit increased serum adiponectin levels and upregulated expression of Glut4 and Irs1 in white adipose tissue. The expression of markers of macrophages and immune cell infiltration is markedly decreased in their white adipose tissue) [Ohlsson 2017]; physiological function (cerebrovascular endothelial aromatase plays an important and sexually dimorphic role in cerebrovascular function) [Zuloaga 2014]
Source tissue in Mus musculus: brain (higher aromatase expression in female compared with male cerebral vessels) [Zuloaga 2014]
Application in Mus musculus: medicine (increased adipose tissue aromatase activity reduces adipose tissue inflammation and improves insulin sensitivity in male mice) [Ohlsson 2017]; medicine (comparison of cerebrocortical microvascular responses to the endothelium-dependent vasodilator ACh between male and female wild-type and aromatase knockout (ArKO) mice. Wild-type female mice have significantly greater responses to ACh compared with wild-type males, which is associated with higher aromatase expression in female compared with male cerebral vessels) [Zuloaga 2014]; medicine (in an animal model of familial Amyotrophic lateral sclerosis, i.e. copper-zinc superoxide dismutase-1-G93A transgenic mice, the motor neurons in the spinal anterior horn express aromatase under normal and nearly normal (pre-symptomatic stage) conditions. After disease onset, astrocytes begin to express aromatase. The total level of aromatase expression decreases with disease progression) [Sun 2017]

Protein in Sus scrofa: CYP19A3 (P79304) [Martin 2015]
Substrates and products in Sus scrofa: androst-4-ene-3,17-dione + 3 O2 + 3 reduced flavoproteins -> estrone + formate + 4 H2O + 3 oxidized flavoproteins [Martin 2015]
Function in Sus scrofa: physiological function (dimerization of the human P450arom, primarily via salt bridges at the IĀH loop, leads to greater activity and reduced release of intermediates compared to porcine aromatase.The porcine gonadal P450arom has no ionic interaction at the I-H loop but forms a new intra-molecular salt bridge at the N termini of the I-helix that leads to locking of the substrate) [Martin 2015]
Subunits in Sus scrofa: homodimer (FRET and crystallization data) [Martin 2015]
Crystal structure in Sus scrofa: molecular modeling of structure [Martin 2015]
Cloning in Sus scrofa: expression in Escherichia coli [Martin 2015]
Names used in Sus scrofa: Cyp19A3 [Martin 2015]

Protein in Tautogolabrus adspersus: studied in [Mills 2014]
Inhibitors (-) in Tautogolabrus adspersus: 1,4,6-androstatriene-3,17-dione (treatment with the aromatase inhibitor ATD results in significantly decreased aromatase activity in male and female brain,but has no significant impact on ovarian aromatase activity) [Mills 2014]
Function in Tautogolabrus adspersus: physiological function (a decrease or an increase in male brain aromatase activity relative to controls is associated with decreased egg production and is also correlated with significant changes in gonadosomatic index in both sexes) [Mills 2014]
Source tissue in Tautogolabrus adspersus: brain (male brain aromatase activity is signficantly increased by treatments with estradiol or ethynylestradiol while female brain aromatase activity is unaffected) [Mills 2014]; gonad [Mills 2014]; ovary (ovarian aromatase activity is significantly decreased by treatments with estradiol or ethynylestradiol) [Mills 2014]

Protein in Paralichthys dentatus: A0A0H4KB14 [Caruso 2016]
Expression in Paralichthys dentatus: Cyp19a expression is significantly lower at 52 days post-hatch at the male-producing temperature (19°C) and increases to similar levels as treatments at 13°C or 16°C at 66 days post-hatch. Expression levels later in juvenile development (66191 days post-hatch) largely decrease with fish size [Caruso 2016]
Source tissue in Paralichthys dentatus: ovary [Caruso 2016]
Names used in Paralichthys dentatus: Cyp19a [Caruso 2016]; Cyp19a1a [Caruso 2016]

Protein in Carinascincus metallicus: studied in [Parsley 2014]
Source tissue in Carinascincus metallicus: adrenal gland (maternal ovaries and adrenals maintain high aromatase activity throughout gestation) [Parsley 2014]; embryo (aromatase activity in the developing brains and gonads of embryos is comparable with measurements in oviparous reptiles. Aromatase activity in the embryonic gonads is low at embryonic stage 29-34, but increases significantly at mid-development and then remains high in late stage embryos) [Parsley 2014]; ovary (maternal ovaries and adrenals maintain high aromatase activity throughout gestation) [Parsley 2014]; placenta (during the early phases of embryonic development, placental aromatase activity is comparable to that in maternal ovaries, but declines significantly at progressive stages of gestation) [Parsley 2014]

Protein in Micropogonias undulatus: cyp19a1 (Q3LS70) [Rahman 2021]
Expression in Micropogonias undulatus: down-regulated (hypoxia exposure for 4 weeks or treatment with N-ethylmaleimide causes significant decreases in hypothalamic AROM activity, brain AROM mRNA and protein expressions. Treatments with Nomega-nitro-L-arginine methyl ester or vitamin-E prevent the downregulation of hypothalamic AROM activity and mRNA levels in hypoxic fish) [Rahman 2021]
Source tissue in Micropogonias undulatus: hypothalamus (AROM and NOS proteins are coexpressed with NADPH oxidase in the preoptic-anterior hypothalamus) [Rahman 2021]
Names used in Micropogonias undulatus: AROM [Rahman 2021]; CYP19A1 [Rahman 2021]

Protein in Catostomus commersonii / Esox lucius / Oncorhynchus mykiss / Pimephales promelas / Polyodon spathula: studied in [Doering 2019]
Inhibitors (-) in Catostomus commersonii / Esox lucius / Oncorhynchus mykiss / Pimephales promelas / Polyodon spathula: imazalil (inhibition of aromatase activity in Polyodon spathula, Esox lucius, Catostomus commersonii, Oncorhynchus mykiss, and Pimephales promelas. The rank order of potency for these fishes based on IC50 is fadrozole > letrozole > imazalil > prochloraz = propiconazole. On average, fadrozole is 5-, 10-, 250-, and 50fold more potent than letrozole, imazalil, prochloraz, and propiconazole, respectively) [Doering 2019]; letrozole (inhibition of aromatase activity in Polyodon spathula, Esox lucius, Catostomus commersonii, Oncorhynchus mykiss, and Pimephales promelas. The rank order of potency for these fishes based on IC50 is fadrozole > letrozole > imazalil > prochloraz = propiconazole. On average, fadrozole is 5-, 10-, 250-, and 50fold more potent than letrozole, imazalil, prochloraz, and propiconazole, respectively) [Doering 2019]; Prochloraz (inhibition of aromatase activity in Polyodon spathula, Esox lucius, Catostomus commersonii, Oncorhynchus mykiss, and Pimephales promelas. The rank order of potency for these fishes based on IC50 is fadrozole > letrozole > imazalil > prochloraz = propiconazole. On average, fadrozole is 5-, 10-, 250-, and 50fold more potent than letrozole, imazalil, prochloraz, and propiconazole, respectively) [Doering 2019]; Propiconazole (inhibition of aromatase activity in Polyodon spathula, Esox lucius, Catostomus commersonii, Oncorhynchus mykiss, and Pimephales promelas. The rank order of potency for these fishes based on IC50 is fadrozole > letrozole > imazalil > prochloraz = propiconazole. On average, fadrozole is 5-, 10-, 250-, and 50fold more potent than letrozole, imazalil, prochloraz, and propiconazole, respectively) [Doering 2019]

Protein in Mizuhopecten yessoensis: studied in [Osada 2004]
Source tissue in Mizuhopecten yessoensis: ovary (increases in aromatase activities of the ovary and testis precede the onset of the ovarian and testicular development. Aromatase activities reach the highest level at the growing stage in February and the mature stage in March, and show a striking decrease at the spawning stage in April. Contents of ovarian and testicular estradiol-17beta change similarly to the profile of aromatase activities in the ovary and testis, although estrone shows no change) [Osada 2004]; testis (immunoreactivities against aromatase and estradiol-17beta are detected in the cells along the inside of the acinar wall of the testis) [Osada 2004]

Protein in Rattus norvegicus: studied in [Yague 2004]
Localisation in Rattus norvegicus: cytoplasm [Yague 2004]
Source tissue in Rattus norvegicus: C6 glioma cell (cell line expresses aromatase mRNA and shows a cytoplasmic pattern of aromatase immunoreactivity. In addition, the cell line expresses estrogen receptor alpha) [Yague 2004]

Protein in Cichlasoma dimerus: M1GNQ2 (brain aromatase) [Ramallo 2017]
Source tissue in Cichlasoma dimerus: brain (Cyp19a1b is solely detected at putative radial glial cells of the forebrain, close to the brain ventricles) [Ramallo 2017]; brain aromatase expression does not differ between types of males, but pituitary Cyp19a1b expression levels positively correlate with the index of agonistic behavior [Ramallo 2017]

Protein in Homo sapiens ATCC HTB-144: studied in [Monteiro 2006]

References:
[Osada 2004] Osada, M.; Tawarayama, H.; Mori, K. Estrogen synthesis in relation to gonadal development of Japanese scallop, Patinopecten yessoensis: Gonadal profile and immunolocalization of P450 aromatase and estrogen (2004), Comp. Biochem. Physiol. B Biochem. Mol. Biol., 139, 123-128.
[Monteiro 2006] Monteiro, R.; Becker, H.; Azevedo, I.; Calhau, C. Effect of hop (Humulus lupulus L.) flavonoids on aromatase (estrogen synthase) activity (2006), J. Agric. Food Chem., 54, 2938-2943.
[Yague 2004] Yague, J.G.; Lavaque, E.; Carretero, J.; Azcoitia, I.; Garcia-Segura, L.M. Aromatase, the enzyme responsible for estrogen biosynthesis, is expressed by human and rat glioblastomas (2004), Neurosci. Lett., 368, 279-284.
[Ohlsson 2017] Ohlsson, C.; Hammarstedt, A.; Vandenput, L.; Saarinen, N.; Ryberg, H.; Windahl, S.H.; Farman, H.H.; Jansson, J.O.; Moverare-Skrtic, S.; Smith, U.; Zhang, F.P.; Poutanen, M.; Hedjazifar, S.; Sjoegren, K. Increased adipose tissue aromatase activity improves insulin sensitivity and reduces adipose tissue inflammation in male mice (2017), Am. J. Physiol. Endocrinol. Metab., 313, E450-E462 .
[Zuloaga 2014] Zuloaga, K.L.; Davis, C.M.; Zhang, W.; Alkayed, N.J. Role of aromatase in sex-specific cerebrovascular endothelial function in mice (2014), Am. J. Physiol. Heart Circ. Physiol., 306, H929-H937 .
[Mills 2014] Mills, L.J.; Gutjahr-Gobell, R.E.; Zaroogian, G.E.; Horowitz, D.B.; Laws, S.C. Modulation of aromatase activity as a mode of action for endocrine disrupting chemicals in a marine fish (2014), Aquat. Toxicol., 147, 140-150 .
[Sun 2017] Sun, C.; Liu, Y.; Liu, Y.; Zhao, M.; Zhai, J.; Hao, P.; Wang, Y.; Ji, Y. Characterization of aromatase expression in the spinal cord of an animal model of familial ALS (2017), Brain Res. Bull., 132, 180-189 .
[Caruso 2016] Caruso, C.C.; Breton, T.S.; Berlinsky, D.L. The effects of temperature on ovarian aromatase (cyp19a1a) expression and sex differentiation in summer flounder (Paralichthys dentatus) (2016), Fish Physiol. Biochem., 42, 795-805 .
[Parsley 2014] Parsley, L.M.; Wapstra, E.; Jones, S.M. Placental and embryonic tissues exhibit aromatase activity in the viviparous lizard Niveoscincus metallicus (2014), Gen. Comp. Endocrinol., 200, 61-66 .
[Chaube 2015] Chaube, R.; Rawat, A.; Joy, K.P. Molecular cloning and characterization of brain and ovarian cytochrome P450 aromatase genes in the catfish Heteropneustes fossilis Sex, tissue and seasonal variation in, and effects of gonadotropin on gene expression (2015), Gen. Comp. Endocrinol., 221, 120-133 .
[Ramallo 2017] Ramallo, M.R.; Morandini, L.; Birba, A.; Somoza, G.M.; Pandolfi, M. From molecule to behavior Brain aromatase (cyp19a1b) characterization, expression analysis and its relation with social status and male agonistic behavior in a Neotropical cichlid fish (2017), Horm. Behav., 89, 176-188 .
[Aggarwal 2014] Aggarwal, N.; Goswami, S.V.; Khandelwal, P.; Sehgal, N. Aromatase activity in brain and ovary seasonal variations correlated with circannual gonadal cycle in the catfish, Heteropneustes fossilis (2014), Indian J. Exp. Biol., 52, 527-537 .
[Martin 2015] Martin, L.L.; Holien, J.K.; Mizrachi, D.; Corbin, C.J.; Conley, A.J.; Parker, M.W.; Rodgers, R.J. Evolutionary comparisons predict that dimerization of human cytochrome P450 aromatase increases its enzymatic activity and efficiency (2015), J. Steroid Biochem. Mol. Biol., 154, 294-301 .
[Rahman 2021] Rahman, M.; Thomas, P. Molecular characterization and expression of cytochrome P450 aromatase in Atlantic croaker brain regulation by antioxidant status and nitric oxide synthase during hypoxia stress (2021), Front. Physiol., 12, 720200 .
[Zarate-Perez 2018] Zarate-Perez, F.; Velazquez-Fernandez, J.B.; Jennings, G.K.; Shock, L.S.; Lyons, C.E.; Hackett, J.C. Biophysical characterization of Aptenodytes forsteri cytochrome P450 aromatase (2018), J. Inorg. Biochem., 184, 79-87 .
[Doering 2019] Doering, J.A.; Villeneuve, D.L.; Fay, K.A.; Randolph, E.C.; Jensen, K.M.; Kahl, M.D.; LaLone, C.A.; Ankley, G.T. Differential sensitivity to in vitro inhibition of cytochrome P450 aromatase (CYP19) activity among 18 freshwater fishes (2019), Toxicol. Sci., 170, 394-403 .